Curated lipid reactions of one Saccharomyces cerevisiae S288c enzyme (SwissLipids):

1. H2O + Triacylglycerol => H+ + Diacylglycerol + Fatty acids (RHEA:12045)
2. 1,2,3-tri-(9Z-octadecenoyl)-glycerol + H2O => (9Z)-octadecenoate + di-(9Z)-octadecenoylglycerol + H+ (RHEA:38576)
3. H2O + di-(9Z)-octadecenoylglycerol => H+ + (9Z)-octadecenoylglycerol + (9Z)-octadecenoate (RHEA:47869)
4. 1-acyl-sn-glycero-3-phosphoethanolamine + (9Z)-octadecenoyl-CoA => CoA + 1-acyl-2-(9Z)-octadecenoyl-sn-glycero-3-phosphoethanolamine (RHEA:37732)
5. hexadecanoyl-CoA + 1-acyl-sn-glycero-3-phosphoethanolamine => 1-acyl-2-hexadecanoyl-sn-glycero-3-phosphoethanolamine + CoA (RHEA:37768)

Together, these records describe TGL3 (Triacylglycerol lipase 3, P40308), Saccharomyces cerevisiae S288c.